Reaction: 2-Oleoylglycerophosphocholine [side 1] + H(+) [side 2] + ADP [side 2] + phosphate [side 2] = 2-Oleoylglycerophosphocholine [side 2] + ATP [side 2] + H2O [side 2]
Mass and charge balanced. Transport between compartments.

The same reaction in each source database:
- BiGG: ADP C10H12N5O10P2 [cytosol] + H+ [cytosol] + Phosphate [cytosol] + 2-Oleoylglycerophosphocholine [extracellular] = ATP C10H12N5O13P3 [cytosol] + H2O H2O [cytosol] + 2-Oleoylglycerophosphocholine [cytosol]

Names: Transport of 2-Oleoylglycerophosphocholine

Source identifiers: BiGG PCHOL2OLE_HSABCt
MetaNetX MNXR160376
